ptgr1, prostaglandin reductase 1 (Danio rerio)
==============================================

Lipid-related gene in the LIPID MAPS Proteome Database (LMP011915). Gene ID 494108. UniProt Q5PRB9.

Synonyms: ltb4dh; wu:fj35e05; zgc:101689
GO function: oxidoreductase activity (IEA); zinc ion binding (IEA)
Domains: Alcohol dehydrogenase superfamily, zinc-type; Alcohol dehydrogenase, C-terminal; GroES (chaperonin 10)-like; NAD(P)-binding domain